RHEA:30047: chloroacetaldehyde + NAD(+) + H2O = chloroacetate + NADH + 2 H(+)

Participants:
- chloroacetaldehyde: CHEBI:27871; formula C2H3ClO, charge 0; SMILES O=CCCl
- NAD(+) [NAD(1−)]: CHEBI:57540; formula C21H26N7O14P2, charge -1; SMILES NC(=O)c1ccc[n+]([C@@H]2O[C@H](COP(=O)([O-])OP(=O)([O-])OC[C@H]3O[C@@H](n4cnc5c(N)ncnc54)[C@H](O)[C@@H]3O)[C@@H](O)[C@H]2O)c1
- H2O [water]: CHEBI:15377; formula H2O, charge 0; SMILES O
- chloroacetate: CHEBI:23123; formula C2H2ClO2, charge -1; SMILES O=C([O-])CCl
- NADH [NADH(2−)]: CHEBI:57945; formula C21H27N7O14P2, charge -2; SMILES NC(=O)C1=CN([C@@H]2O[C@H](COP(=O)([O-])OP(=O)([O-])OC[C@H]3O[C@@H](n4cnc5c(N)ncnc54)[C@H](O)[C@@H]3O)[C@@H](O)[C@H]2O)C=CC1
- 2 x H(+) [hydron]: CHEBI:15378; formula H, charge 1; SMILES [H+]
Reaction SMILES (left to right): [H]C(=O)CCl.NC(=O)C1=CC=C[N+]([C@@H]2O[C@H](COP(=O)([O-])OP(=O)([O-])OC[C@H]3O[C@@H](N4C=NC5=C4N=CN=C5N)[C@H](O)[C@@H]3O)[C@@H](O)[C@H]2O)=C1.[H]O[H]>>O=C([O-])CCl.NC(=O)C1=CN([C@@H]2O[C@H](COP(=O)([O-])OP(=O)([O-])OC[C@H]3O[C@@H](N4C=NC5=C4N=CN=C5N)[C@H](O)[C@@H]3O)[C@@H](O)[C@H]2O)C=CC1.[H+].[H+]
Status: approved, chemically balanced.
Cross-references: KEGG R05286

Literature: PMID:16758275
